RHEA:57276: a 2'-deoxyguanosine in DNA + glyoxal = an N(2)-(1-hydroxy-2-oxoethyl)-2'-deoxyguanosine in DNA

Left side:
- a 2'-deoxyguanosine in DNA: GENERIC:11367; reactive part dGMP residue (CHEBI:85445)
- glyoxal: CHEBI:34779; formula C2H2O2, charge 0; SMILES O=CC=O
Right side:
- an N(2)-(1-hydroxy-2-oxoethyl)-2'-deoxyguanosine in DNA: GENERIC:14857; reactive part N(2)-(1-hydroxy-2-oxoethyl)-dGMP residue (CHEBI:141579)
Reaction SMILES (left to right): *O[C@H]1C[C@H](N2C=NC3=C2N=C(N)NC3=O)O[C@@H]1COP(*)(=O)[O-].[H]C(=O)C([H])=O>>*O[C@H]1C[C@H](N2C=NC3=C2N=C(NC(O)C([H])=O)NC3=O)O[C@@H]1COP(*)(=O)[O-]
Status: approved, chemically balanced.
Comment: The reaction can occur spontaneously.

Literature: PMID:23334546, PMID:28596309, PMID:18533367
